Organism: Salmonella agona (strain SL483)

Member: Lipopolysaccharide core heptose(II)-phosphate phosphatase, gene ais (SeAg_B2432), UniProt B5EZH5, EC 3.1.3.-
  Location: Periplasm
  Function: Catalyzes the dephosphorylation of heptose(II) of the outer membrane lipopolysaccharide core.
  Evidence for the pathway: by sequence model

Pathway: lipopolysaccharide metabolism (bacterial outer membrane biogenesis) in Salmonella agona (strain SL483).
